Organism: Wolinella succinogenes (strain ATCC 29543 / DSM 1740 / CCUG 13145 / JCM 31913 / LMG 7466 / NCTC 11488 / FDC 602W) (Vibrio succinogenes)

Sub-pathway: L-leucine from 3-methyl-2-oxobutanoate
Step 1 of 4: 2-isopropylmalate synthase, gene leuA (WS0624), UniProt Q7M9W4, EC 2.3.3.13
  3-methyl-2-oxobutanoate + acetyl-CoA + H2O = (2S)-2-isopropylmalate + CoA + H(+) [RHEA:21524]
  Cofactors: Mn(2+)
  Location: Cytoplasm
  Function: Catalyzes the condensation of the acetyl group of acetyl-CoA with 3-methyl-2-oxobutanoate (2-ketoisovalerate) to form 3-carboxy-3-hydroxy-4-methylpentanoate (2-isopropylmalate).
  Evidence for the pathway: by sequence model
Step 2 of 4: 3-isopropylmalate dehydratase large subunit, gene leuC (WS0559), UniProt Q7M9Z9, EC 4.2.1.33
  (2R,3S)-3-isopropylmalate = (2S)-2-isopropylmalate [RHEA:32287]
  Cofactors: [4Fe-4S] cluster
  Evidence for the pathway: by sequence model
Step 2 of 4: 3-isopropylmalate dehydratase small subunit, gene leuD (WS1812), UniProt Q7M887, EC 4.2.1.33
  (2R,3S)-3-isopropylmalate = (2S)-2-isopropylmalate [RHEA:32287]
  Function: Catalyzes the isomerization between 2-isopropylmalate and 3-isopropylmalate, via the formation of 2-isopropylmaleate.
  Evidence for the pathway: by sequence model
Step 3 of 4: 3-isopropylmalate dehydrogenase, gene leuB (WS1813), UniProt Q7M886, EC 1.1.1.85
  (2R,3S)-3-isopropylmalate + NAD(+) = 4-methyl-2-oxopentanoate + CO2 + NADH [RHEA:32271]
  Cofactors: Mg(2+), Mn(2+)
  Location: Cytoplasm
  Evidence for the pathway: by sequence model

Pathway: L-leucine biosynthesis (amino-acid biosynthesis) in Wolinella succinogenes (strain ATCC 29543 / DSM 1740 / CCUG 13145 / JCM 31913 / LMG 7466 / NCTC 11488 / FDC 602W) (Vibrio succinogenes).
